Organism: Homo sapiens
Source: PhosphoSitePlus regulatory sites

Modified sites with a known effect (1):
- T95 phosphorylation: DVCKRGFtVIIDMRG | domain CRAL_TRIO_2 | function: activity, induced | note: enhancement of AMPAR-mediated synaptic transmission, LTP induction | PMID 26858404

Protein: KALRN (kalirin RhoGEF kinase)
Protein type: EC 2.7.11.1; GEF; GEF, Rac/Rho; KINASE; Kinase, protein; Protein kinase, CAMK; Protein kinase, Ser/Thr (non-receptor)
UniProt: O60229
